EC 1.13.11.6, 3-hydroxyanthranilate 3,4-dioxygenase (SABIO-RK enzyme)
Other names: 3-hydroxyanthranilate:oxygen 3,4-oxidoreductase (decyclizing); 3-hydroxyanthranilate oxygenase; 3-hydroxyanthranilic acid oxygenase; 3-hydroxyanthranilic oxygenase; 3-hydroxyanthranilic acid oxidase; 3HAO
Class: Oxidoreductases > Acting on single donors with incorporation of molecular oxygen > With incorporation of two atoms of oxygen

Reactions measured:
- O2 + 3-Hydroxyanthranilate <-> 2-Amino-3-carboxymuconate semialdehyde